Dapalide A, Dapalide B, Dapalide C biosynthetic gene cluster from uncultured Dapis sp. (MIBiG BGC0003356)

Organism: uncultured Dapis sp. (NCBI taxon 3073313)
Biosynthetic class: NRPS
Locus: PX048350. Evidence linking the locus to the compound: Correlation of genomic and metabolomic data [doi:10.1021/acs.jnatprod.5c00757]
Annotation: completeness unknown, quality questionable.

Compounds
- Dapalide A: C76H131N13O24, 1609.9430 Da; SMILES C/C=C1NC(C(NC(C(NC(C(NC(C(C(OC(C(NC\1=O)C(C)C)=O)C)NC(C(C(CC)C)NC(C(NC(C2CCCN2C(C(C(C)C)NC(C(C(C)O)NC(C(C(O)C)NC(C(C(C)OC3C(O)C(O)C(O)C(CO)O3)NC(CCCCCCC)=O)=O)=O)=O)=O)=O)CO)=O)=O)=O)CC(C)C)=O)C(CC)C)=O)C(C)CC)=O; bioactivity: Antiproliferative, Antifungal (tested, not observed); structure evidence: NMR [doi:10.1021/acs.jnatprod.5c00757]; MS/MS [doi:10.1021/acs.jnatprod.5c00757]
- Dapalide B: C76H133N13O25, 1627.9536 Da; SMILES CC(O)C1NC(C(NC(C(NC(C(NC(C(C(OC(C(NC1=O)C(C)C)=O)C)NC(C(C(CC)C)NC(C(NC(C2CCCN2C(C(C(C)C)NC(C(C(C)O)NC(C(C(O)C)NC(C(C(C)OC3C(O)C(O)C(O)C(CO)O3)NC(CCCCCCC)=O)=O)=O)=O)=O)=O)CO)=O)=O)=O)CC(C)C)=O)C(CC)C)=O)C(C)CC)=O; structure evidence: NMR [doi:10.1021/acs.jnatprod.5c00757]; MS/MS [doi:10.1021/acs.jnatprod.5c00757]
- Dapalide C: C74H127N13O24, 1581.9117 Da; SMILES C/C=C1NC(C(NC(C(NC(C(NC(C(C(OC(C(NC\1=O)C(C)C)=O)C)NC(C(C(CC)C)NC(C(NC(C2CCCN2C(C(C(C)C)NC(C(C(C)O)NC(C(C(O)C)NC(C(C(C)OC3C(O)C(O)C(O)C(CO)O3)NC(CCCCC)=O)=O)=O)=O)=O)=O)CO)=O)=O)=O)CC(C)C)=O)C(CC)C)=O)C(C)CC)=O; structure evidence: NMR [doi:10.1021/acs.jnatprod.5c00757]; MS/MS [doi:10.1021/acs.jnatprod.5c00757]

References: doi:10.1021/acs.jnatprod.5c00757